A KEGG ortholog group

Diseases
- Congenital disorders of glycosylation type II (H00119)
- Early infantile epileptic encephalopathy (H00606)
- Arthrogryposis, mental retardation, and seizures (H01392)

Functional classification
- KEGG Orthology (KO) > Brite Hierarchies > Protein families: signaling and cellular processes > Transporters
- Transporters > Solute carrier family (SLC) > SLC35: Nucleoside-sugar transporter

This ortholog is solute carrier family 35 (UDP-sugar transporter), member A1/2/3.
KEGG ortholog K15272
Symbol: SLC35A1_2_3

Genes in model organisms
- Homo sapiens (human): SLC35A1, SLC35A3, SLC35A2
- Mus musculus (house mouse): Slc35a2, Slc35a3, Slc35a1
- Drosophila melanogaster (fruit fly): Ugalt
- Caenorhabditis elegans (nematode): nstp-6, nstp-4, nstp-8, nstp-7, srf-3, nstp-3, ugtp-1, nstp-5
- Arabidopsis thaliana (thale cress): AT5G41760, AT5G65000
- Rattus norvegicus (rat): Slc35a2, Slc35a3, Slc35a1
- Danio rerio (zebrafish): slc35a1, slc35a3b, slc35a2, slc35a3a
- Schizosaccharomyces pombe (fission yeast): gms1
- Oryza sativa japonica (Japanese rice): 4329739, CSTLP1, CSTLP2

Cross-references
- GO: 0005338
- TC: 2.A.7.12

References
- Ishida N and Kawakita M. Molecular physiology and pathology of the nucleotide sugar transporter family (SLC35). Pflugers Arch 447:768-75 (2004) PMID:12759756
